meleagrin biosynthesis (MetaCyc pathway; reactions matched in BKMS-react)

1. Glandicoline B + S-Adenosyl-L-methionine <=> Meleagrin + S-Adenosyl-L-homocysteine
   enzyme:  (EC 2.1.1)
   note: natural substrates
   ids: MetaCyc RXN-16145
2. roquefortine C + dioxygen + reduced [NADPH-hemoprotein reductase] = glandicoline A + H2O + oxidized [NADPH-hemoprotein reductase]
   enzyme:  (EC 1.14.14)
   note: natural substrates, generic, protein
   ids: MetaCyc RXN-16140
3. roquefortine C + reduced [NADPH-hemoprotein reductase] + dioxygen = N1-hydroxy-roquefortine C + oxidized [NADPH-hemoprotein reductase] + H2O
   enzyme:  (EC 1.14.14)
   note: natural substrates, generic, protein
   ids: MetaCyc RXN-16141
4. N1-hydroxy-roquefortine C + reduced [NADPH-hemoprotein reductase] + dioxygen = roquefortine L + oxidized [NADPH-hemoprotein reductase] + H2O
   enzyme:  (EC 1.14.14)
   note: natural substrates, generic, protein
   ids: MetaCyc RXN-16142
5. roquefortine L + reduced [NADPH-hemoprotein reductase] + dioxygen = glandicoline B + oxidized [NADPH-hemoprotein reductase] + H2O
   enzyme:  (EC 1.14.14)
   note: natural substrates, generic, protein
   ids: MetaCyc RXN-16143
6. glandicoline A + reduced [NADPH-hemoprotein reductase] + dioxygen = glandicoline B + oxidized [NADPH-hemoprotein reductase] + H2O
   enzyme:  (EC 1.14.14)
   note: natural substrates, generic, protein
   ids: MetaCyc RXN-16144
Gene names in square brackets are Swiss-Prot proteins with that EC number.